# ATP9A-DOP1B-MON2, golgi transporter complex
Organism: Homo sapiens
Complex Portal accession: CPX-26603
Also called: ATP9A-DOPEY2-MON2 complex; Class 2, P4 ATPase complex; P4B-ATPase complex

Plays a role in endosomal recycling. Enables SNX3 (O60493) retromer-mediated endosomal sorting of WLS (Q5T9L3), which transports WNT morphogens to the cell surface in developing tissues. Complex is involved in the formation of endosomal carriers that direct WLS trafficking from the endoplasmic reticulum back to Golgi, and away from lysosomal degradation. MON2 and ATP9A mutations have been implicated in neurodevelopmental disorders, characterized by global developmental delay.

Properties: ATP9A associates with the DOP1B-MON2 complex on SNX3-retromer decorated endosomes.

Gene Ontology: Golgi apparatus (GO:0005794); Golgi to endosome transport (GO:0006895); regulation of retrograde transport, endosome to Golgi (GO:1905279)

Components:
- ATP9A (Probable phospholipid-transporting ATPase IIA, UniProt O75110)
- MON2 (Protein MON2 homolog, UniProt Q7Z3U7), 2 copies
- DOP1B (Protein DOP1B, UniProt Q9Y3R5), 2 copies

EC: 7.6.2.1
Evidence: biological system reconstruction evidence based on inference from background scientific knowledge used in manual assertion (ECO:0005547)
References: PMID 30213940, PMID 39875509